Characterised fungal biosynthetic genes: arthripenoids (FunBGCs)

Organism: Arthrinium sp. NF2194

Genes, in cluster order
- atnE (AYO60878.1): transcription factor AtnE